MNXR188625: Pyruvate dehydrogenase

Reaction: NADH (MNXM10) + acetyl-CoA (MNXM1104266) + CO2 (MNXM13) = pyruvate (MNXM23) + CoA (MNXM727276) + NAD(+) (MNXM8)
Mass and charge balanced.
Compounds:
- NADH (MNXM10; chebi:57945), C21H27N7O14P2, charge -2, SMILES NC(=O)C1=CN([C@@H]2O[C@H](COP(=O)([O-])OP(=O)([O-])OC[C@H]3O[C@@H](N4C=NC5=C4N=CN=C5N)[C@H](O)[C@@H]3O)[C@@H](O)[C@H]2O)C=CC1
- acetyl-CoA (MNXM1104266; chebi:57288), C23H34N7O17P3S, charge -4, SMILES CC(=O)SCCNC(=O)CCNC(=O)[C@H](O)C(C)(C)COP(=O)([O-])OP(=O)([O-])OC[C@H]1O[C@@H](N2C=NC3=C2N=CN=C3N)[C@H](O)[C@@H]1OP(=O)([O-])[O-]
- CO2 (MNXM13; chebi:16526), CO2, charge 0, SMILES O=C=O
- pyruvate (MNXM23; chebi:15361), C3H3O3, charge -1, SMILES CC(=O)C(=O)[O-]
- CoA (MNXM727276; chebi:57287), C21H32N7O16P3S, charge -4, SMILES CC(C)(COP(=O)([O-])OP(=O)([O-])OC[C@H]1O[C@@H](N2C=NC3=C2N=CN=C3N)[C@H](O)[C@@H]1OP(=O)([O-])[O-])[C@@H](O)C(=O)NCCC(=O)NCCS
- NAD(+) (MNXM8; chebi:57540), C21H26N7O14P2, charge -1, SMILES NC(=O)C1=CC=C[N+]([C@@H]2O[C@H](COP(=O)([O-])OP(=O)([O-])OC[C@H]3O[C@@H](N4C=NC5=C4N=CN=C5N)[C@H](O)[C@@H]3O)[C@@H](O)[C@H]2O)=C1
EC numbers: 1.2.1; 1.2.1.-; 1.2.1.104 (pyruvate dehydrogenase system); 1.2.1.51 (pyruvate dehydrogenase (NADP(+))); 1.2.1.M10; 1.2.4.1 (pyruvate dehydrogenase (acetyl-transferring)); 1.2.4.2 (oxoglutarate dehydrogenase (succinyl-transferring)); 1.2.4.4 (3-methyl-2-oxobutanoate dehydrogenase (2-methylpropanoyl-transferring)); 1.8.1.4 (dihydrolipoyl dehydrogenase); 2.3.1.12 (dihydrolipoyllysine-residue acetyltransferase); 2.3.1.168 (dihydrolipoyllysine-residue (2-methylpropanoyl)transferase); 2.3.1.61 (dihydrolipoyllysine-residue succinyltransferase)

The same reaction in each source database:
- BiGG PDH (Pyruvate dehydrogenase): Acetyl-CoA + CO2 CO2 + Nicotinamide adenine dinucleotide - reduced = Coenzyme A + Nicotinamide adenine dinucleotide + Pyruvate
- BiGG PDHapi (Pyruvate dehydrogenase(apicoplast)): Acetyl-CoA + CO2 CO2 + Nicotinamide adenine dinucleotide - reduced = Coenzyme A + Nicotinamide adenine dinucleotide + Pyruvate
- BiGG PDHm (Pyruvate dehydrogenase): Acetyl-CoA + CO2 CO2 + Nicotinamide adenine dinucleotide - reduced = Coenzyme A + Nicotinamide adenine dinucleotide + Pyruvate
- KEGG R00209 (pyruvate:NAD+ 2-oxidoreductase (CoA-acetylating); pyruvate dehydrogenase complex): Pyruvate + CoA + NAD+ <=> Acetyl-CoA + CO2 + NADH + H+
- MetaCyc PYRUVDEH-RXN: pyruvate + coenzyme A + NAD+ => acetyl-CoA + CO2 + NADH
- Rhea 28042: pyruvate + NAD(+) + CoA = acetyl-CoA + CO2 + NADH
- SABIO-RK 523: Pyruvate + NAD+ + Coenzyme A = NADH + H+ + CO2 + Acetyl-CoA
- ModelSEED rxn00154 (pyruvate:NAD+ 2-oxidoreductase (CoA-acetylating); R00209; pyruvate dehydrogenase; pyruvate dehydrogenase complex): NAD + CoA + Pyruvate = NADH + CO2 + Acetyl-CoA
- ModelSEED rxn20656 (PYRUVDEH-RXN.d; pyruvate dehydrogenase; pyruvate dehydrogenase complex; pyruvate:NAD+ 2-oxidoreductase (CoA-acetylating)): NAD + CoA + Pyruvate = NADH + CO2 + Acetyl-CoA
- ModelSEED rxn30418 (pyruvate dehydrogenase; PDHm; pyruvate dehydrogenase complex; pyruvate:NAD+ 2-oxidoreductase (CoA-acetylating)): NAD + CoA + Pyruvate = NADH + CO2 + Acetyl-CoA
- VMH PDH: Coenzyme A + Nicotinamide adenine dinucleotide + Pyruvate => Acetyl-CoA + Carbon dioxide + Nicotinamide adenine dinucleotide - reduced
- VMH PDHm: Nicotinamide adenine dinucleotide + Coenzyme A + Pyruvate => Nicotinamide adenine dinucleotide - reduced + Carbon dioxide + Acetyl-CoA
